MNXR200348: reaction in the MetaNetX namespace

Reaction: alpha-D-mannosyl-(1->4)-[3-O-methyl-alpha-D-mannosyl-(1->4)]10-1-O,3-O-dimethyl-alpha-D-mannose (MNXM1560060) + H2O (WATER) = alpha-D-mannosyl-(1->4)-[3-O-methyl-alpha-D-mannosyl-(1->4)]6-3-O-methyl-D-mannose (MNXM1560062) + [3-O-methyl-alpha-D-mannosyl-(1->4)]3-1-O,3-O-dimethyl-alpha-D-mannose (MNXM1560064)
Mass and charge balanced.
Compounds:
- alpha-D-mannosyl-(1->4)-[3-O-methyl-alpha-D-mannosyl-(1->4)]10-1-O,3-O-dimethyl-alpha-D-mannose (MNXM1560060; metacycM:CPD-26459), C84H146O61, charge 0, SMILES CO[C@H]1O[C@H](CO)[C@@H](O[C@H]2O[C@H](CO)[C@@H](O[C@H]3O[C@H](CO)[C@@H](O[C@H]4O[C@H](CO)[C@@H](O[C@H]5O[C@H](CO)[C@@H](O[C@H]6O[C@H](CO)[C@@H](O[C@H]7O[C@H](CO)[C@@H](O[C@H]8O[C@H](CO)[C@@H](O[C@H]9O[C@H](CO)[C@@H](O[C@H]%10O[C@H](CO)[C@@H](O[C@H]%11O[C@H](CO)[C@@H](O[C@H]%12O[C@H](CO)[C@@H](O)[C@H](O)[C@@H]%12O)[C@H](OC)[C@@H]%11O)[C@H](OC)[C@@H]%10O)[C@H](OC)[C@@H]9O)[C@H](OC)[C@@H]8O)[C@H](OC)[C@@H]7O)[C@H](OC)[C@@H]6O)[C@H](OC)[C@@H]5O)[C@H](OC)[C@@H]4O)[C@H](OC)[C@@H]3O)[C@H](OC)[C@@H]2O)[C@H](OC)[C@@H]1O
- H2O (WATER; mnx:WATER), H2O, charge 0, SMILES [H]O[H]
- alpha-D-mannosyl-(1->4)-[3-O-methyl-alpha-D-mannosyl-(1->4)]6-3-O-methyl-D-mannose (MNXM1560062; metacycM:CPD-26461), C55H96O41, charge 0, SMILES CO[C@@H]1[C@H](O)[C@@H](O[C@H]2[C@H](OC)[C@H](O)[C@@H](O[C@H]3[C@H](OC)[C@H](O)[C@@H](O[C@H]4[C@H](OC)[C@H](O)[C@@H](O[C@H]5[C@H](OC)[C@H](O)[C@@H](O[C@H]6[C@H](OC)[C@H](O)[C@@H](O[C@H]7[C@H](OC)[C@H](O)C(O)O[C@@H]7CO)O[C@@H]6CO)O[C@@H]5CO)O[C@@H]4CO)O[C@@H]3CO)O[C@@H]2CO)O[C@H](CO)[C@H]1O[C@H]1O[C@H](CO)[C@@H](O)[C@H](O)[C@@H]1O
- [3-O-methyl-alpha-D-mannosyl-(1->4)]3-1-O,3-O-dimethyl-alpha-D-mannose (MNXM1560064; metacycM:CPD-26463), C29H52O21, charge 0, SMILES CO[C@H]1O[C@H](CO)[C@@H](O[C@H]2O[C@H](CO)[C@@H](O[C@H]3O[C@H](CO)[C@@H](O[C@H]4O[C@H](CO)[C@@H](O)[C@H](OC)[C@@H]4O)[C@H](OC)[C@@H]3O)[C@H](OC)[C@@H]2O)[C@H](OC)[C@@H]1O
EC numbers: 3.2.1.bf

The same reaction in each source database:
- MetaCyc RXN-23877: alpha-D-mannosyl-(1->4)-[3-O-methyl-alpha-D-mannosyl-(1->4)]10-1-O,3-O-dimethyl-alpha-D-mannose + H2O => alpha-D-mannosyl-(1->4)-[3-O-methyl-alpha-D-mannosyl-(1->4)]6-3-O-methyl-D-mannose + [3-O-methyl-alpha-D-mannosyl-(1->4)]3-1-O,3-O-dimethyl-alpha-D-mannose
